1-eicosanoyl-sn-glycero-3-phosphocholine + hexadecanoyl-CoA = 1-eicosanoyl-2-hexadecanoyl-sn-glycero-3-phosphocholine + CoA
Rhea reaction RHEA:37843

Participants:
- 1-eicosanoyl-sn-glycero-3-phosphocholine [1-icosanoyl-sn-glycero-3-phosphocholine]: CHEBI:74968; formula C28H58NO7P, charge 0; SMILES CCCCCCCCCCCCCCCCCCCC(=O)OC[C@@H](O)COP(=O)([O-])OCC[N+](C)(C)C
- hexadecanoyl-CoA [palmitoyl-CoA(4−)]: CHEBI:57379; formula C37H62N7O17P3S, charge -4; SMILES CCCCCCCCCCCCCCCC(=O)SCCNC(=O)CCNC(=O)[C@H](O)C(C)(C)COP(=O)([O-])OP(=O)([O-])OC[C@H]1O[C@@H](n2cnc3c(N)ncnc32)[C@H](O)[C@@H]1OP(=O)([O-])[O-]
- 1-eicosanoyl-2-hexadecanoyl-sn-glycero-3-phosphocholine [1-icosanoyl-2-palmitoyl-sn-glycero-3-phosphocholine]: CHEBI:75294; formula C44H88NO8P, charge 0; SMILES CCCCCCCCCCCCCCCCCCCC(=O)OC[C@H](COP(=O)([O-])OCC[N+](C)(C)C)OC(=O)CCCCCCCCCCCCCCC
- CoA [coenzyme A(4−)]: CHEBI:57287; formula C21H32N7O16P3S, charge -4; SMILES CC(C)(COP(=O)([O-])OP(=O)([O-])OC[C@H]1O[C@@H](n2cnc3c(N)ncnc32)[C@H](O)[C@@H]1OP(=O)([O-])[O-])[C@@H](O)C(=O)NCCC(=O)NCCS
Reaction SMILES (left to right): CCCCCCCCCCCCCCCCCCCC(=O)OC[C@@H](O)COP(=O)([O-])OCC[N+](C)(C)C.CCCCCCCCCCCCCCCC(=O)SCCNC(=O)CCNC(=O)[C@H](O)C(C)(C)COP(=O)([O-])OP(=O)([O-])OC[C@H]1O[C@@H](N2C=NC3=C2N=CN=C3N)[C@H](O)[C@@H]1OP(=O)([O-])[O-]>>CCCCCCCCCCCCCCCCCCCC(=O)OC[C@H](COP(=O)([O-])OCC[N+](C)(C)C)OC(=O)CCCCCCCCCCCCCCC.CC(C)(COP(=O)([O-])OP(=O)([O-])OC[C@H]1O[C@@H](N2C=NC3=C2N=CN=C3N)[C@H](O)[C@@H]1OP(=O)([O-])[O-])[C@@H](O)C(=O)NCCC(=O)NCCS
Status: approved, chemically balanced.
Gene Ontology function: GO:0047184 1-acylglycerophosphocholine O-acyltransferase activity
Specific form of: a 1-acyl-sn-glycero-3-phosphocholine + hexadecanoyl-CoA = 1-acyl-2-hexadecanoyl-sn-glycero-3-phosphocholine + CoA (RHEA:37803)

Enzymes curated in Swiss-Prot (4 proteins, 4 organisms):
- Mus musculus (Mouse): Lpcat1, Lysophosphatidylcholine acyltransferase 1 (Q3TFD2; physiological direction left-to-right; experimental; PMID:16704971)
- Danio rerio (Zebrafish) (Brachydanio rerio): lpcat1, Lysophosphatidylcholine acyltransferase 1 (Q1LWG4; physiological direction left-to-right; by similarity)
- Homo sapiens (Human): LPCAT1, Lysophosphatidylcholine acyltransferase 1 (Q8NF37; physiological direction left-to-right; by similarity)
- Rattus norvegicus (Rat): Lpcat1, Lysophosphatidylcholine acyltransferase 1 (Q1HAQ0; physiological direction left-to-right; by similarity)

Literature: PMID:16704971
